Source: MetaCyc pathway diagram

Processes:
1. NAD(P)H + nitroglycerin => NAD(P)+ + 1,2-dinitroglycerol + nitrite
   catalysed by: XenB; NerA
2. NAD(P)H + 1,2-dinitroglycerol => 2-mononitroglycerol + NAD(P)+ + nitrite
   catalysed by: XenB
3. NAD(P)H + 1,2-dinitroglycerol => 1-mononitroglycerol + NAD(P)+ + nitrite
   catalysed by: XenB
4. NAD(P)H + nitroglycerin => NAD(P)+ + 1,3-dinitroglycerol + nitrite
   catalysed by: NerA; XenB
5. 1,3-dinitroglycerol + NAD(P)H => nitrite + 1-mononitroglycerol + NAD(P)+
   catalysed by: XenB

Pathway name: nitroglycerin degradation

Identifier: P201-PWY
